Reaction: H+ + NADPH + Methyl 2-chloro-3-oxobutanoate <-> NADP+ + Methyl 2-chloro-3-hydroxybutanoate (SABIO-RK)
MetaNetX Reaction: MNXR133663

Candida magnoliae: carbonyl reductase (NADPH) (EC 1.1.1.184), crs1 (Q9C4B3). Source: Purification and characterization of NADPH-dependent carbonyl reductase, involved in stereoselective reduction of ethyl 4-chloro-3-oxobutanoate, from Candida magnoliae (PMID 9532783).
  - NADPH + Methyl 2-chloro-3-oxobutanoate + H+ => NADP+ + Methyl 2-chloro-3-hydroxybutanoate; rate law Michaelis-Menten; pH 7, 37 °C; concentration(Methyl 2-chloro-3-oxobutanoate) 0.002 M, Vmax 0.002333 mol s^-1 g^-1, Km(Methyl 2-chloro-3-oxobutanoate) 0.039 M, concentration(NADPH) 0.00032 M